B4galt1, UDP-Gal:betaGlcNAc beta 1,4- galactosyltransferase, polypeptide 1 (Mus musculus)
============================================================

Lipid-related gene in the LIPID MAPS Proteome Database (LMP002081). Gene ID 14595. UniProt P15535.

Synonyms: B-1,4-GalT; B-1,4-GalT1; GalT; Ggtb; Ggtb2; b4Gal-T1; beta-1,4-GalT; beta-1,4-GalT1; beta4Gal-T1
Map Location: 4 A5 4 20.46 cM
EC Number: 2.4.1.-
Summary: This gene encodes two distinct enzyme isoforms, a long membrane-bound form and a short soluble form. These alternate isoforms are thought to be produced through alternative nested transcription initiation and different in-frame start codon usage. These enzymes catalyze the transfer of galactose to acceptor sugars, such as N-acetylglucosamine and glucose. The long form of this enzyme is localized to the trans-Golgi membrane and is involved in glycoconjugate biosynthesis. The short form functions in lactose biosynthesis though formation of a heterodimer with alpha-lactalbumin. [provided by RefSeq, Nov 2012]
Catalytic Activity: UDP-alpha-D-galactose + D-glucose = UDP + lactose.
Catalytic Activity: UDP-alpha-D-galactose + N-acetyl-D-glucosamine = UDP + N-acetyllactosamine.
Catalytic Activity: UDP-alpha-D-galactose + N-acetyl-beta-D- glucosaminylglycopeptide = UDP + beta-D-galactosyl-(1->4)-N- acetyl-beta-D-glucosaminylglycopeptide.
Cofactor: Name=Mn(2+); Xref=ChEBI:CHEBI:29035; Evidence={ECO:0000250};
Function: The Golgi complex form catalyzes the production of lactose in the lactating mammary gland and could also be responsible for the synthesis of complex-type N-linked oligosaccharides in many glycoproteins as well as the carbohydrate moieties of glycolipids.
Function: The cell surface form functions as a recognition molecule during a variety of cell to cell and cell to matrix interactions, as those occurring during development and egg fertilization, by binding to specific oligosaccharide ligands on opposing cells or in the extracellular matrix.
Pathway: Protein modification; protein glycosylation.
Ptm: The soluble form derives from the membrane forms by proteolytic processing.
Similarity: Belongs to the glycosyltransferase 7 family. {ECO:0000305}.
Subcellular Location: Isoform Long: Golgi apparatus, Golgi stack membrane; Single-pass type II membrane protein. Cell membrane; Single-pass type II membrane protein. Cell surface. Note=Found in trans cisternae of Golgi.
Subcellular Location: Isoform Short: Golgi apparatus, Golgi stack membrane; Single-pass type II membrane protein. Note=Found in trans cisternae of Golgi.
Subcellular Location: Processed beta-1,4-galactosyltransferase 1: Secreted. Note=Soluble form found in body fluids.
Subunit: Homodimer; and heterodimer with alpha-lactalbumin to form lactose synthase.
KEGG pathways: Glycosaminoglycan biosynthesis - keratan sulfate; N-Glycan biosynthesis; Other types of O-glycan biosynthesis
GO function: N-acetyllactosamine synthase activity (IEA); beta-N-acetylglucosaminylglycopeptide beta-1,4-galactosyltransferase activity (IDA); cytoskeletal protein binding (IDA); galactosyltransferase activity (IDA); lactose synthase activity (IEA); manganese ion binding (ISS)
GO process: acute inflammatory response (IMP); angiogenesis involved in wound healing (IMP); binding of sperm to zona pellucida (IMP); branching morphogenesis of an epithelial tube (IMP); cell adhesion (IGI); development of secondary sexual characteristics (IMP); epithelial cell development (IMP); extracellular matrix organization (IMP); galactose metabolic process (IDA); glycoprotein biosynthetic process (IMP); lactose biosynthetic process (IMP); leukocyte migration (IMP); mammary gland development (IMP); negative regulation of cell proliferation (IMP); oligosaccharide biosynthetic process (IDA); penetration of zona pellucida (IMP); positive regulation of apoptotic process (IMP); positive regulation of apoptotic process involved in mammary gland involution (IMP); positive regulation of epithelial cell proliferation involved in wound healing (IMP); protein N-linked glycosylation (ISS); protein glycosylation (IMP); regulation of acrosome reaction (IMP); regulation of cell proliferation (IMP); regulation of cellular component movement (IDA); wound healing (IMP)
GO component: Golgi apparatus (IDA); Golgi trans cisterna (IEA); basolateral plasma membrane (IEA); brush border membrane (IEA); cell surface (IDA); desmosome (IEA); external side of plasma membrane (IEA); extracellular space (IEA); extracellular vesicular exosome (IEA); glycocalyx (IEA); integral component of membrane (IEA); plasma membrane (IDA)
Domains: Beta-1,4-galactosyltransferase; Galactosyltransferase, C-terminal; Galactosyltransferase, N-terminal; Nucleotide-diphospho-sugar transferases